sulfur metabolism (methanesulfonate) (PW000927)

Organism: Escherichia coli K-12 MG1655
Source: ECMDB

Proteins
3'(2'),5'-bisphosphate nucleotidase cysQ (cysQ, b4214, P22255); 3-mercaptopyruvate sulfurtransferase (sseA, b2521, P31142); Adenylyl-sulfate kinase (cysC, b2750, P0A6J1); Aliphatic sulfonates import ATP-binding protein SsuB (ssuB, b0933, P0AAI1); Alkanesulfonate monooxygenase (ssuD, b0935, P80645); Alpha-ketoglutarate-dependent taurine dioxygenase (tauD, b0368, P37610); Cystathionine beta-lyase metC (metC, b3008, P06721); Cysteine synthase A (cysK, b2414, P0ABK5); Cysteine synthase B (cysM, b2421, P16703); Phosphoadenosine phosphosulfate reductase (cysH, b2762, P17854); Protein malY (malY, b1622, P23256); Putative aliphatic sulfonates transport permease protein ssuC (ssuC, b0934, P75851); Putative aliphatic sulfonates-binding protein (ssuA, b0936, P75853); Sulfate adenylyltransferase subunit 1 (cysN, b2751, P23845); Sulfate adenylyltransferase subunit 2 (cysD, b2752, P21156); Sulfate transport system permease protein cysT (cysU, b2424, P16701); Sulfate transport system permease protein cysW (cysW, b2423, P0AEB0); Sulfate-binding protein (sbp, b3917, P0AG78); Sulfate/thiosulfate import ATP-binding protein cysA (cysA, b2422, P16676); Sulfite reductase [NADPH] flavoprotein alpha-component (cysJ, b2764, P38038); Sulfite reductase [NADPH] hemoprotein beta-component (cysI, b2763, P17846); Taurine import ATP-binding protein TauB (tauB, b0366, Q47538); Taurine transport system permease protein tauC (tauC, b0367, Q47539); Taurine-binding periplasmic protein (tauA, b0365, Q47537); Thiosulfate sulfurtransferase PspE (pspE, b1308, P23857); Thiosulfate sulfurtransferase glpE (glpE, b3425, P0A6V5); Tryptophanase (tnaA, b3708, P0A853)

Metabolites
2-Aminoacrylic acid; 2-Iminopropanoate; ADP; Acetic acid; Adenosine 3',5'-diphosphate; Adenosine phosphosulfate; Adenosine triphosphate; Aminoacetaldehyde; Ammonium; Betaine aldehyde; Carbon dioxide; Cyanide; FMNH2; Flavin Mononucleotide; Hydrogen ion; Hydrogen sulfide; L-Cysteine; Magnesium; Methanesulfonate; NADP; NADPH; O-Acetylserine; Oxoglutaric acid; Oxygen; Phosphate; Phosphoadenosine phosphosulfate; Pyridoxal 5'-phosphate; Pyrophosphate; Pyruvic acid; Succinic acid; Sulfate; Sulfite; Taurine; Thiocyanate; Thiosulfate; Water

Reactions of these enzymes among the pathway's metabolites
1. Adenosine triphosphate + Water + methanesulfonate + Methanesulfonate => Adenosine diphosphate + Phosphate + Hydrogen ion + methanesulfonate + ADP; enzyme: Aliphatic sulfonates import ATP-binding protein SsuB (ssuB), Putative aliphatic sulfonates transport permease protein ssuC (ssuC), Putative aliphatic sulfonates-binding protein (ssuA)
2. Oxygen + methanesulfonate + FMNH2 + Methanesulfonate => Hydrogen ion + Water + Flavin Mononucleotide + Sulfite + Betaine aldehyde; enzyme: Alkanesulfonate monooxygenase (ssuD)
3. 3 NADPH + 5 Hydrogen ion + Sulfite => Hydrogen sulfide + 3 Water + 3 NADP; enzyme: Sulfite reductase [NADPH] flavoprotein alpha-component (cysJ), Sulfite reductase [NADPH] hemoprotein beta-component (cysI)
4. O-Acetylserine + Hydrogen sulfide => Hydrogen Ion + Acetic acid + L-Cysteine; enzyme: Cysteine synthase A (cysK), Cysteine synthase B (cysM)
5. L-Cysteine => Hydrogen Ion + Hydrogen sulfide + 2-Aminoacrylic acid; enzyme: Cystathionine beta-lyase metC (metC), Cysteine synthase A (cysK), Cysteine synthase B (cysM), Protein malY (malY), Tryptophanase (tnaA)
6. Adenosine triphosphate + Water + Sulfate => Adenosine diphosphate + Phosphate + Hydrogen ion + Sulfate + ADP; enzyme: Sulfate transport system permease protein cysT (cysU), Sulfate transport system permease protein cysW (cysW), Sulfate-binding protein (sbp), Sulfate/thiosulfate import ATP-binding protein cysA (cysA)
7. Adenosine triphosphate + Hydrogen ion + Sulfate => Adenosine phosphosulfate + Pyrophosphate; enzyme: Sulfate adenylyltransferase subunit 1 (cysN), Sulfate adenylyltransferase subunit 2 (cysD)
8. Adenosine phosphosulfate + Adenosine triphosphate => Phosphoadenosine phosphosulfate + Adenosine diphosphate + Hydrogen Ion; enzyme: Adenylyl-sulfate kinase (cysC)
9. Phosphoadenosine phosphosulfate + Water <=> Phosphate + Adenosine phosphosulfate; enzyme: 3'(2'),5'-bisphosphate nucleotidase cysQ (cysQ)
10. Taurine + Adenosine triphosphate + Water => Taurine + Adenosine diphosphate + Phosphate + Hydrogen ion + ADP; enzyme: Taurine import ATP-binding protein TauB (tauB), Taurine transport system permease protein tauC (tauC), Taurine-binding periplasmic protein (tauA)
11. Taurine + Oxoglutaric acid + Oxygen => Sulfite + Succinic acid + Aminoacetaldehyde + Carbon dioxide; enzyme: Alpha-ketoglutarate-dependent taurine dioxygenase (tauD)
12. Cyanide + Thiosulfate => Thiocyanate + Sulfite + Hydrogen ion; enzyme: 3-mercaptopyruvate sulfurtransferase (sseA), Thiosulfate sulfurtransferase PspE (pspE), Thiosulfate sulfurtransferase glpE (glpE)
13. O-Acetylserine => Hydrogen Ion + Acetic acid + L-Cysteine; enzyme: Cysteine synthase B (cysM)